Lipid Peroxides
Drosophila melanogaster, Comparative Toxicogenomics Database, MeSH D008054

Effects on cell and tissue processes:
- CAT protein affects the reaction [[[lead acetate results in increased abundance of Lead] which affects lipid catabolic process] which results in increased abundance of Lipid Peroxides], in Brain (PMID 34560124)
- [[lead acetate results in increased abundance of Lead] which affects lipid catabolic process] which results in increased abundance of Lipid Peroxides, in Brain (PMID 34560124)
- SOD1 protein affects the reaction [[[lead acetate results in increased abundance of Lead] which affects lipid catabolic process] which results in increased abundance of Lipid Peroxides], in Brain (PMID 34560124)
